EC 3.1.3.21, glycerol-1-phosphatase (SABIO-RK enzyme)
Other names: glycerol-1-phosphate phosphohydrolase; alpha-glycerophosphatase; alpha-glycerol phosphatase; glycerol 3-phosphatase; glycerol-3-phosphate phosphatase; glycerol 3-phosphate phosphohydrolase
Class: Hydrolases > Acting on ester bonds > Phosphoric monoester hydrolases

Reactions measured:
- H2O + sn-Glycerol 3-phosphate <-> Phosphate + Glycerol
- H2O + Glycerol 3-phosphate <-> Phosphate + Glycerol